Proposed model for integrative microbiome responses of European sea bass exposed to increasing concentrations of dietary RFs
Dietary rayon microfibers differentially reshape rearing water and host associated microbiomes of farmed European sea bass (Dicentrarchus labrax). Fernando Naya-Català, et al. Environ Microbiome. 2026;21(NA). PMC12896088, F11

Schematic representation of the proposed model for integrative microbiome responses of European sea bass exposed to increasing concentrations of dietary RFs. Pathways included in this figure are inferred, and only reflects the metabolic potential of the bacterial communities associated to the RFs
